Organism: Homo sapiens

Regulation collected from pathway and interaction resources:
1. AKT1 (RAC-alpha serine/threonine-protein kinase) activates [this gene product] [PhosphoSite, SIGNOR; PMID 25753393]
2. Signalling regulators without a cited paper, each activates [this gene product]: ATF6B, GNA13, GNAI1, GNB5, IRS1 [KEGG]
3. Small molecules without a cited paper, each acts on [this gene product]: 53235510, 56649450 [CancerDrugsDB]
4. Phosphorylation at Thr607 by AKT1 [PhosphoSite, SIGNOR; PMID 25753393]

Intercellular roles and location: intracellular, plasma membrane, receptor

Target: PIK3R6
Identifier: Q5UE93
Protein name: Phosphoinositide 3-kinase regulatory subunit 6